Text mining of the figure suggests these Homo sapiens genes: CNA1, HSF1, YAP1

Caption: See text. This figure summarizes some, but not all, of the known components of these signalling pathways. Components of MAP kinase signalling modules are highlighted in blue, transcription factors in pink, components of the calmodulin-calcineurin pathway in cyan, Rim pathway components in green, and the molecular chaperone Hsp90 in yellow. Note the C. albicans Cek1 MAPK pathway, which contributes to cell wall remodelling in this fungus, is included (dark blue ovals with white lettering).
Paper: STRESS ADAPTATION. Alistair J.P. Brown, et al. Microbiol Spectr. ;5(4):10.1128/microbiolspec.FUNK-0048-2016. PMC5701650, F1
Pathway figure: STRESS ADAPTATION
